CRH signalling
Organism: Mus musculus
Source: CellChatDB v2

Ligand -> receptor pairs (+ joins subunits):
1. Crh -> Crhr1 (secreted signaling; KEGG: mmu04080)
2. Crh -> Crhr2 (secreted signaling; KEGG: mmu04080)

Ligand-side genes: Crh (Corticotropin-releasing hormone)
Receptor genes: Crhr1 (Corticotropin-releasing hormone receptor 1); Crhr2 (Corticotropin-releasing hormone receptor 2)